Psmc1 (MGI:MGI:106054)
Organism: Mus musculus
Type: Gene Ontology causal activity model

Other statements:
- Psmc1 (part of proteasome regulatory particle) [PMID 20498273]